MNXR101813: Beta-N-acetylhexosaminidase, lysosomal

Reaction: N-acetyl-D-glucosamine (MNXM1105935) + Keratan sulfate I, degradation product 20 (MNXM8791) = Keratan sulfate I, degradation product 19 (MNXM11984) + H2O (WATER)
Not balanced or not checked.

The same reaction in each source database:
- BiGG NACHEX14ly (Beta-N-acetylhexosaminidase, lysosomal): N-Acetyl-D-glucosamine + Keratan sulfate I, degradation product 20 = H2O H2O + Keratan sulfate I, degradation product 19
